Organism: Homo sapiens

Regulation collected from pathway and interaction resources:
1. Binding partners, no direction known: ATXN1 [HPRD, SPIKE; PMID 16713569]; COIL [HPRD, SPIKE; PMID 16713569]; CUL3 [HINT, InnateDB, IntAct; PMID 30190310, 33961781, 34591642, 21145461]; USP7 [HPRD, SPIKE; PMID 16713569]

Intercellular roles and location: intracellular

Target: KLHL8
Identifier: Q9P2G9
Protein name: Kelch-like protein 8